A compound

[Properties]
- Formula: C20H23N3O4
- Exact mass: 369.1689
- Mol weight: 369.41

This compound is Epanolol.
KEGG compound C11773

[Comment]
- Same as: D06646

[Cross-references]
- CAS: 86880-51-5
- PubChem: 13937
- ChEBI: 4800
- NIKKAJI: J25.825C
